indole-3-acetate biosynthesis II

Organisms with evidence: Arabidopsis thaliana col, Zea mays
Source: MetaCyc

Identifier: PWY-581
Synonyms: auxin biosynthesis; indole-3-acetic acid biosynthesis II; IAA de novo synthesis; IAA biosynthesis II
Pathway class: Auxin Biosynthesis
Linked pathways: (1S,2R)-1-C-(indol-3-yl)glycerol 3-phosphate -> L-tryptophan biosynthesis
Expected taxonomic range: Viridiplantae
References: PMID 17555521, 8234297, 11069706, 18394997, 18394996, 15749753, 11209081

Summary:
The phytohormone family of auxins regulates many plant biological processes including cell division, elongation, differentiation, root initiation, tropic responses, flowering, fruit ripening, and senescence [PMID 15749753]. Indole-3-acetic acid (IAA) is the most abundant natural plant auxin.

Several tryptophan-dependent pathways have been proposed for the biosynthesis of IAA in plants over the years. While it is now believed that the main pathway consists of only two steps (see indole-3-acetate biosynthesis I), this diagram describes the various other proposals and observations.

In addition, acumulation of IAA in Arabidopsis mutants which have tryptophan synthesis blocked at different steps suggests that IAA can be synthesized by a tryptophan independent route. Indole-3-glycerol phosphate is the branching point of the tryptophan independent route [PMID 8234297, 11069706].

IAA can be conjugated to a number of amino acids and other functional groups (see superpathway of indole-3-acetate conjugate biosynthesis). In some cases, these conjugates can be cleaved to release free IAA as well (see indole-3-acetate activation I and indole-3-acetate activation II).

Some bacterial plant pathogens, such as Agrobacteria, which carry IAA biosynthesis enzymes on the Ti-plasmid, also produce IAA in a different pathway. One such pathway includes the connversion of tryptophan to indoleacetamide (IAM) and then to IAA through the activity of an IAM hydrolase (see indole-3-acetate biosynthesis III (bacteria) and indole-3-acetate biosynthesis IV (bacteria)). Although the full bacterial pathway is not present in plants, IAM and IAM hydrolase activity have been detected in Arabidopsis thaliana and a number of other plant species, including rice, wheat, and pea (see references in [PMID 17555521].

Reactions in order:
1. (indol-3-yl)pyruvate + L-glutamate <=> L-tryptophan + 2-oxoglutarate (EC 2.6.1.1, 2.6.1.27; TRYPTOPHAN-AMINOTRANSFERASE-RXN)
   enzyme: L-tryptophan transaminase, gene not recorded (protein L-aromatic amino acid transaminase); cofactors: pyridoxal 5'-phosphate
   enzyme: L-tryptophan aminotransferase, gene not recorded; cofactors: pyridoxal 5'-phosphate
   enzyme: L-tryptophan aminotransferase, gene not recorded (protein aromatic amino acid aminotransferase subunit); inhibited by (indol-3-yl)pyruvate (competitive)
   enzyme: L-tryptophan:2-oxoglutarate aminotransferase [Arabidopsis thaliana], encoded by TAA1 (At1g70560); cofactors: pyridoxal 5'-phosphate; located in cytoplasm
   enzyme: L-tryptophan transaminase, gene not recorded
   enzyme: L-tryptophan:2-oxoglutarate aminotransferase [Saccharomyces cerevisiae], encoded by ARO8 (YGL202W); cofactors: pyridoxal 5'-phosphate
2. L-tryptophan + H+ => tryptamine + CO2 (EC 4.1.1.28, 4.1.1.105; AROMATIC-L-AMINO-ACID-DECARBOXYLASE-RXN)
   enzyme: tryptophan decarboxylase, gene not recorded; cofactors: pyridoxal 5'-phosphate; inhibited by iodoacetate, borohydride, phenylhydrazine, Hg2+, hydrogen cyanide
   enzyme: L-tryptophan decarboxylase [Sus scrofa], encoded by DDC (P80041); cofactors: pyridoxal 5'-phosphate; inhibited by carbidopa
   enzyme: tryptophan decarboxylase [Camptotheca acuminata], encoded by tdc1 (P93082), tdc2 (P93083)
   enzyme: L-tryptophan decarboxylase, gene not recorded; cofactors: pyridoxal 5'-phosphate; inhibited by tryptamine
   enzyme: L-tryptophan decarboxylase [Homo sapiens], encoded by DDC (P20711); cofactors: pyridoxal 5'-phosphate
   enzyme: L-tryptophan decarboxylase, gene not recorded
   enzyme: tryptophan decarboxylase [Ophiorrhiza pumila], encoded by tdc (Q8H0D7)
   enzyme: tryptophan decarboxylase [Catharanthus roseus], encoded by TDC (P17770); cofactors: pyridoxal 5'-phosphate; inhibited by tryptamine (competitive), D-tryptophan (noncompetitive), p-chloromercuribenzoate
   enzyme: tryptophan decarboxylase [Psilocybe cubensis], encoded by psiD
3. tryptamine + oxygen + NADPH => N-hydroxyl-tryptamine + H2O + NADP+ (RXN-1405)
   no enzyme is linked to this step in the database
4. N-hydroxyl-tryptamine + an oxidized unknown electron carrier => (E)-(indol-3-yl)acetaldehyde oxime + a reduced unknown electron carrier (EC 1.5.99.-; RXN-1406)
   no enzyme is linked to this step in the database
5. L-tryptophan + oxygen + a reduced [NADPH-hemoprotein reductase] => N2-hydroxy-L-tryptophan + an oxidized [NADPH-hemoprotein reductase] + H2O + H+ (RXN-12061)
   enzyme: L-tryptophan N-monooxygenase [Fusarium incarnatum], encoded by APS8 (D2IKP1)
   follows step 1
6. N2-hydroxy-L-tryptophan + oxygen + a reduced [NADPH-hemoprotein reductase] => N2,N2-dihydroxy-L-tryptophan + an oxidized [NADPH-hemoprotein reductase] + H2O (RXN-12062)
   enzyme: N-hydroxy-L-tryptophan N-monooxygenase [Arabidopsis thaliana], encoded by CYP79B2 (At4g39950), CYP79B3 (At2g22330)
7. H+ + N2,N2-dihydroxy-L-tryptophan => (E)-(indol-3-yl)acetaldehyde oxime + CO2 + H2O (RXN-12063; spontaneous)
   enzyme: N,N-dihydroxy-L-tryptophan carboxy-lyase [Arabidopsis thaliana], encoded by CYP79B2 (At4g39950), CYP79B3 (At2g22330)
8. (E)-(indol-3-yl)acetaldehyde oxime => (indole-3-yl)acetonitrile + H2O (EC 4.8.1.3; RXN-19838)
   enzyme: indole-3-acetaldoxime dehydratase, gene not recorded
   follows step 4
9. (indole-3-yl)acetonitrile + H2O => (indol-3-yl)acetamide (EC 4.2.1.84; RXN-7567)
   enzyme: nitrile hydratase, gene not recorded (protein nitrile hydratase subunit); cofactors: Fe2+, Co2+
   enzyme: indole-3-acetonitrile nitrile hydratase [Arabidopsis thaliana], encoded by NIT2 (At3g44300), NIT3 (At3g44320), NIT1 (At3g44310)
10. (indol-3-yl)acetamide + H2O => (indol-3-yl)acetate + ammonium (EC 3.5.1.4; RXNN-404)
   enzyme: indoleacetamide hydrolase [Pseudomonas savastanoi], encoded by iaaH (P06618)
   enzyme: indole-3-acetamide amidohydrolase [Arabidopsis thaliana], encoded by AMI1 (At1g08980); located in cytoplasm
   enzyme: indole-3-acetamide amidase, gene not recorded (protein amidase subunit)
   enzyme: indoleacetamide hydrolase [Agrobacterium tumefaciens], encoded by tms2 (P0A2X0)
   enzyme: indoleacetamide hydrolase, encoded by amiE
11. (indole-3-yl)acetonitrile + 2 H2O => (indol-3-yl)acetate + ammonium (EC 3.5.5.1; RXN-1404)
   enzyme: indole-3-acetonitrile nitrilase [Arabidopsis thaliana], encoded by NIT2 (At3g44300), NIT1 (At3g44310), NIT3 (At3g44320)
   enzyme: (indole-3-yl)acetonitrilase [Alcaligenes faecalis], encoded by AFAAANL (P20960); inhibited by p-chloromercuribenzoate, Hg2+, Ag+, Cu2+
   follows step 8
12. (indol-3-yl)pyruvate + NADPH + oxygen + H+ => (indol-3-yl)acetate + CO2 + NADP+ + H2O (EC 1.14.13.168; RXNDQC-2)
   enzyme: indole-3-pyruvate monooxygenase [Arabidopsis thaliana], encoded by YUC2 (At4g13260); cofactors: FAD
   enzyme: indole-3-pyruvate monooxygenase, gene not recorded
   enzyme: indole-3-pyruvate monooxygenase [Zea mays], encoded by spi1 (B6D9L5), yuc1
   enzyme: indole-3-pyruvate monooxygenase, gene not recorded (protein indole-3-pyruvate monooxygenase YUC6); cofactors: FAD
   enzyme: indole-3-pyruvate monooxygenase [Arabidopsis thaliana], encoded by YUC6

Genes (23): TAA1, ARO8, DDC, tdc1, tdc, TDC, tdc2, psiD, APS8, CYP79B2, CYP79B3, NIT2, NIT3, NIT1, iaaH, AMI1, tms2, amiE, AFAAANL, YUC2, spi1, yuc1, YUC6
